Organism: Homo sapiens

Regulation collected from pathway and interaction resources:
- MYO15A (Unconventional myosin-XV) activates [this gene product] [HINT, HPRD, SPIKE; PMID 33626355, 15590698, 15654330, 17619105]
- ADGRV1 (Adhesion G protein-coupled receptor V1) activates [this gene product] [SPIKE; PMID 17567809]
- CASK (Peripheral plasma membrane protein CASK) acts on [this gene product] [HPRD, PhosphoPoint; PMID 12641734]
- AR (Androgen receptor) regulates transcription of [this gene product] [HTRIdb; PMID 20610535]
- FOXP3 (Forkhead box protein P3) regulates transcription of [this gene product] [HTRIdb; PMID 20554955]
- Binding partners, no direction known: LRP4 [HPRD, SPIKE; PMID 12421765, 17145710]; MYO7A [HPRD, SPIKE; PMID 15590698]; USH2A [SPIKE; PMID 16301217]

Intercellular roles and location: intracellular

Target: WHRN
Identifier: Q9P202
Protein name: Whirlin